Cadmium
Meriones unguiculatus, Comparative Toxicogenomics Database, MeSH D002104

Effects on cell and tissue processes:
- Cadmium results in increased cell death, in Prostate (PMID 26537420)
- Cadmium results in increased cell population proliferation, in Prostate (PMID 26537420)
